MNXR145872: Cytochrome p450 4F12/4F2

Reaction: (5Z,8Z,11Z,14Z)-eicosatetraenoate (MNXM1107770) + H(+) (MNXM1) + O2 (MNXM735438) + NADPH (MNXM738702) = NADP(+) (MNXM5) + 20-hydroxy-(5Z,8Z,11Z,14Z)-eicosatetraenoate (MNXM732711) + H2O (WATER)
Mass and charge balanced.
EC numbers: 1.14.15.3 (alkane 1-monooxygenase)

The same reaction in each source database:
- BiGG P4504F121r (Cytochrome p450 4F12/4F2): H2O H2O + Nicotinamide adenine dinucleotide phosphate + W-hydroxyl arachidonic acid = H+ + Nicotinamide adenine dinucleotide phosphate - reduced + O2 O2 + Arachidonic acid
- ModelSEED rxn04847 (Arachidonic acid:oxygen 1-oxidoreductase; R07041): NADPH + O2 + H+ + Arachidonate = H2O + NADP + 20-HETE
- VMH P4504F121r: O2 + arachidonate + h + Nicotinamide adenine dinucleotide phosphate - reduced => Water + Nicotinamide adenine dinucleotide phosphate + w-hydroxyl arachidonic acid
